A compound

## Properties
* Formula: C20H17N3O4
* Exact mass: 363.1219
* Mol weight: 363.3667

Name of this compound: 9-Aminocamptothecin
KEGG compound C16822

## Cross-references
* CAS: 91421-43-1
* PubChem: 96023346
* ChEBI: 80755
* NIKKAJI: J360.571J
